Organism: Helicobacter pylori (strain HPAG1)

Sub-pathway: 1-deoxy-D-xylulose 5-phosphate from D-glyceraldehyde 3-phosphate and pyruvate
Step 1 of 1: 1-deoxy-D-xylulose-5-phosphate synthase, gene dxs (HPAG1_0349), UniProt Q1CUF6, EC 2.2.1.7
  D-glyceraldehyde 3-phosphate + pyruvate + H(+) = 1-deoxy-D-xylulose 5-phosphate + CO2 [RHEA:12605]
  Cofactors: Mg(2+), thiamine diphosphate
  Evidence for the pathway: by sequence model

Pathway: 1-deoxy-D-xylulose 5-phosphate biosynthesis (metabolic intermediate biosynthesis) in Helicobacter pylori (strain HPAG1).
